# 4-Chrysenecarboxylate
KEGG compound C18283

[Properties]
* Formula: C19H12O2
* Exact mass: 272.0837
* Mol weight: 272.30

[Reactions]
* 4,5-Chrysenedicarboxylate <=> 4-Chrysenecarboxylate + CO2 (R09207, EC 4.1.1.-)

[Pathways]
* Polycyclic aromatic hydrocarbon degradation (map00624)
* Microbial metabolism in diverse environments (map01120)

[Cross-references]
* PubChem: 103061465
* ChEBI: 81634
